Left side:
- 17beta-hydroxy-5alpha-androstan-3-one [17β-hydroxy-5α-androstan-3-one]: CHEBI:16330; formula C19H30O2, charge 0; SMILES C[C@]12CCC(=O)C[C@@H]1CC[C@@H]1[C@@H]2CC[C@]2(C)[C@@H](O)CC[C@@H]12
- reduced [NADPH--hemoprotein reductase]: GENERIC:11964; reactive part FMNH2 (CHEBI:57618)
- O2 [dioxygen]: CHEBI:15379; formula O2, charge 0; SMILES O=O
Right side:
- 17beta,18-dihydroxy-3-oxo-5alpha-androstanone [18-hydroxy-5α-dihydrotestosterone]: CHEBI:137037; formula C19H30O3, charge 0; SMILES C[C@]12CCC(=O)C[C@@H]1CC[C@@H]1[C@@H]2CC[C@]2(CO)[C@@H](O)CC[C@@H]12
- oxidized [NADPH--hemoprotein reductase]: GENERIC:11965; reactive part FMN (CHEBI:58210)
- H2O [water]: CHEBI:15377; formula H2O, charge 0; SMILES O
- H(+) [hydron]: CHEBI:15378; formula H, charge 1; SMILES [H+]
Reaction SMILES (left to right): [H][C@@]12CC[C@]3([H])[C@]([H])(CC[C@]4(C)[C@@H](O)CC[C@@]34[H])[C@@]1(C)CCC(=O)C2.CC1=C(C)C=C2C(=C1)NC1=C(NC(=O)NC1=O)N2C[C@H](O)[C@H](O)[C@H](O)COP(=O)([O-])[O-].O=O>>[H][C@@]12CC[C@]3([H])[C@]([H])(CC[C@]4(CO)[C@@H](O)CC[C@]43[H])[C@@]1(C)CCC(=O)C2.CC1=C(C)C=C2C(=C1)/N=C1/C(=O)[N-]C(=O)N=C1N2C[C@H](O)[C@H](O)[C@H](O)COP(=O)([O-])[O-].[H]O[H].[H+]
Status: approved, chemically balanced.

Enzymes curated in Swiss-Prot (1 proteins, 1 organisms):
- Homo sapiens (Human): CYP3A4, Cytochrome P450 3A4 (P08684; physiological direction left-to-right; experimental; PMID:22773874)

Literature: PMID:22773874

These participants make up RHEA:53212: 17beta-hydroxy-5alpha-androstan-3-one + reduced [NADPH--hemoprotein reductase] + O2 = 17beta,18-dihydroxy-3-oxo-5alpha-androstanone + oxidized [NADPH--hemoprotein reductase] + H2O + H(+)
